Cxcl1: innate immunity interactions
Curated in InnateDB. Organism: Mus musculus.

- Cleavage reaction involving Cxcl1 and MMP12 (protein cleavage; MMP12 as enzyme, Cxcl1 as enzyme target). protease assay, PMID 18660381
- Cleavage reaction involving Mmp12 and Cxcl1 (protein cleavage; Mmp12 as enzyme, Cxcl1 as enzyme target). protease assay, PMID 18660381
- Cxcl1 interacts with Kera (physical association). coimmunoprecipitation, cornea, PMID 17911102
- Cxcl1 interacts with Lum (physical association). coimmunoprecipitation, cornea, PMID 17911102
- Cxcr2 interacts with Cxcl1 (physical association). competition binding, fibroblast, embryonic fibroblast cell line, PMID 7890604; competition binding, fibroblast, kidney, PMID 8662882
- Rela interacts with Cxcl1 (physical association; Cxcl1 dna). chromatin immunoprecipitation assay, peritoneal macrophage, peritoneal cavity, PMID 20534538
- Sdc1 interacts with Cxcl1 (physical association). coimmunoprecipitation, bronchoalveolar lavage, PMID 12464176
- Setdb2 interacts with Cxcl1 (physical association; Cxcl1 dna). chromatin immunoprecipitation assay, bone marrow-derived macrophage, PMID 25419628